MNXR112615: R09178

Reaction: O2 (MNXM735438) + 1-Methoxypyrene (MNXM9626) = 1-Methoxypyrene-6,7-oxide (MNXM9627) + H2O (WATER)
Not balanced or not checked.
Compounds:
- O2 (MNXM735438; chebi:15379), O2, charge 0, SMILES O=O
- 1-Methoxypyrene (MNXM9626; chebi:81610), C17H12O, charge 0, SMILES COC1=CC=C2C=CC3=CC=CC4=C3C2=C1C=C4
- 1-Methoxypyrene-6,7-oxide (MNXM9627; chebi:81613), C17H12O2, charge 0, SMILES COC1=CC=C2C=CC3=C4C(=CC5OC35)C=CC1=C24
- H2O (WATER; mnx:WATER), H2O, charge 0, SMILES [H]O[H]
EC numbers: 1.14.-.-

The same reaction in each source database:
- KEGG R09178: 1-Methoxypyrene + Oxygen <=> 1-Methoxypyrene-6,7-oxide + H2O
- ModelSEED rxn16040 (R09178): O2 + 2 H+ + 1-Methoxypyrene = H2O + 1-Methoxypyrene-6,7-oxide
